# Cyth2 (cytohesin 2)

Organism: Mus musculus
Source: PhosphoSitePlus regulatory sites

Modified sites with a known effect (1):
- Y381 phosphorylation: AVSVDPFyEMLAARK | function: activity, induced; molecular association, regulation | protein binding: ARF6 (induced); SH2-B-beta (induced); GGA3 (induced) | PMID 35077201

Protein type: GEF; GEF, ARF
UniProt: P63034
